Serine metabolism in Lactiplantibacillus plantarum
Subsystem of Ankrah2021 - Genome scale metabolic model of Drosophila gut microbe Lactobacillus plantarum (BioModels MODEL2002040006), a genome-scale metabolic model of Lactiplantibacillus plantarum. It holds 2 reactions and 3 genes.

1. D-serine deaminase (SERD_D), EC 4.3.1.18
   D-Serine -> Ammonium + Pyruvate  (cytoplasm)
   Genes: LpDm1_0569

2. L-serine deaminase (SERD_L), EC 4.3.1.17
   L-Serine -> Ammonium + Pyruvate  (cytoplasm)
   Genes: LpDm1_0757 and LpDm1_0756

Genes: LpDm1_0569, LpDm1_0757, LpDm1_0756